Reaction: myristoyl-[acyl-carrier protein] + alpha-Kdo-(2->4)-alpha-Kdo-(2->6)-(dodecanoyl)-lipid IVA (E. coli) = alpha-Kdo-(2->4)-alpha-Kdo-(2->6)-lipid A (E. coli) + Acyl-carrier protein
Not balanced or not checked.
Compounds:
- myristoyl-[acyl-carrier protein] (MNXM728548; chebi:50651), C14H27OS*, charge 0, SMILES [*]SC(=O)CCCCCCCCCCCCC
- alpha-Kdo-(2->4)-alpha-Kdo-(2->6)-(dodecanoyl)-lipid IVA (E. coli) (MNXM731017; chebi:61524), C96H170N2O38P2, charge -6, SMILES CCCCCCCCCCCC(=O)O[C@H](CCCCCCCCCCC)CC(=O)N[C@H]1[C@H](OC[C@H]2O[C@H](OP(=O)([O-])[O-])[C@H](NC(=O)C[C@H](O)CCCCCCCCCCC)[C@@H](OC(=O)C[C@H](O)CCCCCCCCCCC)[C@@H]2O)O[C@H](CO[C@]2(C(=O)[O-])C[C@@H](O[C@]3(C(=O)[O-])C[C@@H](O)[C@@H](O)[C@@H]([C@H](O)CO)O3)[C@@H](O)[C@@H]([C@H](O)CO)O2)[C@@H](OP(=O)([O-])[O-])[C@@H]1OC(=O)C[C@H](O)CCCCCCCCCCC
- alpha-Kdo-(2->4)-alpha-Kdo-(2->6)-lipid A (E. coli) (MNXM730505; chebi:58540), C110H196N2O39P2, charge -6, SMILES CCCCCCCCCCCCCC(=O)O[C@H](CCCCCCCCCCC)CC(=O)O[C@@H]1[C@@H](NC(=O)C[C@@H](CCCCCCCCCCC)OC(=O)CCCCCCCCCCC)[C@H](OC[C@H]2O[C@H](OP(=O)([O-])[O-])[C@H](NC(=O)C[C@H](O)CCCCCCCCCCC)[C@@H](OC(=O)C[C@H](O)CCCCCCCCCCC)[C@@H]2O)O[C@H](CO[C@]2(C(=O)[O-])C[C@@H](O[C@]3(C(=O)[O-])C[C@@H](O)[C@@H](O)[C@@H]([C@H](O)CO)O3)[C@@H](O)[C@@H]([C@H](O)CO)O2)[C@H]1OP(=O)([O-])[O-]
- Acyl-carrier protein (MNXM740694; keggC:C00229), H4S*, charge 0, SMILES [H]S[*]([H])([H])[H]

The same reaction in each source database:
- KEGG: Tetradecanoyl-[acp] + Lauroyl-KDO2-lipid IV(A) <=> KDO2-lipid A + Acyl-carrier protein

Names: tetradecanoyl-[acyl-carrier protein]:dodecanoyl-KDO2-lipid IV(A) O-tetradecanoyltransferase; acyl-Kdo2-lipid IVA acyltransferase
EC numbers: 2.3.1.243 (acyl-Kdo2-lipid IVA acyltransferase)
Source identifiers: KEGG R05075
MetaNetX MNXR149106
